# PLAA, phospholipase A2-activating protein (Macaca mulatta)

Lipid-related gene in the LIPID MAPS Proteome Database (LMP014603). Gene ID 707876. UniProt F6VW58.

Alternate names: phospholipase A-2-activating protein;
Map Location: chromosome:15
KEGG pathways: Protein processing in endoplasmic reticulum
GO function: phospholipase A2 activator activity (IEA)
GO process: inflammatory response (IEA)
GO component: extracellular vesicular exosome (IEA)
Domains: PLAA family ubiquitin binding, PFU; PUL; WD40-repeat-containing domain; WD40/YVTN repeat-like-containing domain; WD40_repeat